Enterobacteria phage tail completion protein
KEGG ortholog K26967
Symbol: Z

[Pathways]
Virion - Bacteriophage lambda (map03258)

[Functional classification]
KEGG Orthology (KO) > Brite Hierarchies > Viral protein families > Viral proteins
Viral proteins > dsDNA viruses (phages) > Escherichia phage

[References]
Katsura I. Morphogenesis of bacteriophage lambda tail. Polymorphism in the assembly of the major tail protein. J Mol Biol 107:307-26 (1976) PMID:1003470
